PH homeostasis

Organism: Bacillus subtilis 168
Source: SubtiWiki functional category

Parent categories: Cellular processes > Homeostasis

Genes and their functions:
- nhaC (BSU_09680): pH homeostasis
   product: Na /H  antiporter
   localization: cell membrane (according to UniProt)
